A drug

Properties:
Formula: (C4H9N3O2)2. C4H6O4
Exact mass: 380.1656
Mol weight: 380.35

Efficacy:
Antineoplastic, Creatine transporter inhibitor

Targets:
SLC6A8

The drug described above: Ompenaclid succinate (USAN)
KEGG drug D12780

Classification:
Target-based classification of drugs > Transporters > Solute carrier family > SLC6 > SLC6A8

Comment:
Treatment of relapsed/refractory colorectal cancer
Chemical structure group: DG03290

Cross-references:
CAS: 2106793-65-9
PubChem: 497621193
